MIR6780B (Homo sapiens): relations recorded in Comparative Toxicogenomics Database

MIR6780B is affected by decabromodiphenyl ether [PMID 34166751].